3-methyl-5-(1-methyl-2-pyrrolidinyl)isoxazole
Mammalia, Comparative Toxicogenomics Database, MeSH C088383

Interactions in context:
- 3-methyl-5-(1-methyl-2-pyrrolidinyl)isoxazole binds to and results in increased activity of [CHRNA4 protein binds to CHRNB2 protein] (PMID 7913497)
